allantoin degradation to glyoxylate III (MetaCyc pathway; reactions matched in BKMS-react)

- ureidoglycolate lyase (EC 4.3.2.3) [Saccharomyces cerevisiae S288C DAL3; Escherichia coli K-12 allA]; methylenediurea deaminase (EC 3.5.3.21); allantoicase (EC 3.5.3.4) [Saccharomyces cerevisiae S288C DAL2]: (S)-ureidoglycolate = glyoxylate + urea
   note: natural substrates
   ids: KEGG R00776; MetaCyc UREIDOGLYCOLATE-LYASE-RXN; SABIO-RK 12069,286; BRENDA BR3433,BS17938
Gene names in square brackets are Swiss-Prot proteins with that EC number.